González-Domenech2012_MetabolicNetwork_iCG230 (BioModels MODEL1110130001): Methionine Metabolism
Organism: Blattabacterium cuenoti
6 reactions and 3 genes.

reaction | equation | compartment | EC | gene rule | PMID
adenosylhomocysteinase | S-Adenosyl-L-homocysteine_C14H20N6O5S + H2O_H2O <-> Adenosine_C10H13N5O4 + L-Homocysteine_C4H9NO2S | cytosol | 3.3.1.1 | - | -
methionine synthase | 5-Methyltetrahydrofolate + L-Homocysteine_C4H9NO2S <-> L-Methionine_C5H11NO2S + 5,6,7,8-Tetrahydrofolate | cytosol | 2.1.1.14 | BPLAN_521 | 19880743
methionine adenosyltransferase | ATP_C10H12N5O13P3 + H2O_H2O + L-Methionine_C5H11NO2S -> S-Adenosyl-L-methionine_C15H23N6O5S + Phosphate_HO4P + Diphosphate_HO7P2 | cytosol | 2.5.1.6 | BPLAN_295 | 19880743
homoserine O-succinyltransferase | L-Homoserine_C4H9NO3 + Succinyl-CoA_C25H35N7O19P3S -> Coenzyme A_C21H32N7O16P3S + O-Succinyl-L-homoserine_C8H12NO6 | cytosol | 2.3.1.46 | - | -
O-succinylhomoserine lyase (L-cysteine) | L-Cysteine_C3H7NO2S + O-Succinyl-L-homoserine_C8H12NO6 -> L-Cystathionine_C7H14N2O4S + H+_H + Succinate_C4H4O4 | cytosol | 4.2.99.9 | BPLAN_072 | 19880743
cystathionine b-lyase | L-Cystathionine_C7H14N2O4S + H2O_H2O -> L-Homocysteine_C4H9NO2S + Ammonium_H4N + Pyruvate_C3H3O3 | cytosol | 4.4.1.8 | BPLAN_072 | 19880743

Genes: BPLAN_072, BPLAN_295, BPLAN_521